EC 3.1.3.92: kanosamine-6-phosphate phosphatase

Reaction catalysed:
- D-kanosamine 6-phosphate + H2O = kanosamine + phosphate
Comments:
- The enzyme, found in the bacterium Bacillus subtilis, is involved in a kanosamine biosynthesis pathway.
Class: Hydrolases (EC 3.-.-.-) > Acting on ester bonds (EC 3.1.-.-) > Phosphoric monoester hydrolases (EC 3.1.3.-)
Rhea reactions: D-kanosamine 6-phosphate + H2O = kanosamine + phosphate (RHEA:37555)
Cofactors recorded on its proteins: Mg(2+) (1)
Pathways recorded on its proteins:
- Antibiotic biosynthesis; kanosamine biosynthesis (1)

Swiss-Prot proteins (1 in 1 organisms):
- Bacillus subtilis (strain 168): ntdB (O07565)
